Organism: Vesicomyosocius okutanii subsp. Calyptogena okutanii (strain HA)

Sub-pathway: dimethylallyl diphosphate from (2E)-4-hydroxy-3-methylbutenyl diphosphate
Step 1 of 1: 4-hydroxy-3-methylbut-2-enyl diphosphate reductase, gene ispH (COSY_0924), UniProt A5CVK1, EC 1.17.7.4
  isopentenyl diphosphate + 2 oxidized [2Fe-2S]-[ferredoxin] + H2O = (2E)-4-hydroxy-3-methylbut-2-enyl diphosphate + 2 reduced [2Fe-2S]-[ferredoxin] + 2 H(+) [RHEA:24488]
  dimethylallyl diphosphate + 2 oxidized [2Fe-2S]-[ferredoxin] + H2O = (2E)-4-hydroxy-3-methylbut-2-enyl diphosphate + 2 reduced [2Fe-2S]-[ferredoxin] + 2 H(+) [RHEA:24825]
  Cofactors: [4Fe-4S] cluster
  Function: Catalyzes the conversion of 1-hydroxy-2-methyl-2-(E)-butenyl 4-diphosphate (HMBPP) into a mixture of isopentenyl diphosphate (IPP) and dimethylallyl diphosphate (DMAPP). Acts in the terminal step of the DOXP/MEP pathway for isoprenoid precursor biosynthesis.
  Evidence for the pathway: by sequence model

Pathway: dimethylallyl diphosphate biosynthesis (isoprenoid biosynthesis) in Vesicomyosocius okutanii subsp. Calyptogena okutanii (strain HA).
